3,5-T2AM (cpd23702) in ModelSEED biochemistry

formula C14H14I2NO2, charge 1, mass 481.0; SMILES [NH3+]CCc1cc(I)c(Oc2ccc(O)cc2)c(I)c1; InChIKey VRTFFYRVOATSBT-UHFFFAOYSA-O

Synonyms: 3,5-diiodothyronamine; 4-[4-(2-aminoethyl)-2,6-diiodo-phenoxy]phenol

MetaCyc CPD-13019

Formed in:
- 3,3',5-triiodothyronamine + Donor-H2 <=> H+ + I- + Acceptor + 3,5-T2AM (rxn22357)
Consumed in:
- 3,5-T2AM + Donor-H2 <=> H+ + I- + Acceptor + 3-iodothyronamine (rxn22358)